FCE 23884
organism not stated, Comparative Toxicogenomics Database, MeSH C071320

Interactions in context:
- FCE 23884 binds to and results in increased activity of DRD1 protein (PMID 8723141)
- FCE 23884 binds to and results in decreased activity of DRD2 protein (PMID 8723141)
